Possible reactions of dopamine quinone (DAQ) and DAC with proteins, BSA (2 eq
The Oxidative Pathway to Dopamine–Protein Conjugates and Their Pro-Oxidant Activities: Implications for the Neurodegeneration of Parkinson’s Disease. Kazumasa Wakamatsu, et al. Int J Mol Sci. 2019 May;20(10):2575. PMC6567298, F8

Possible reactions of dopamine quinone (DAQ) and DAC with proteins, BSA (2 eq. containing 0.6 eq. of thiol) and βLG (2 eq. containing 1.2 eq. of thiol). DAQ reacts with thiol proteins to form Catechol-protein (Pathway 1), which are oxidized to Melanochrome-1. Some portions of DAQ escape from reaction with proteins and are converted to DAC (Pathway 2). DAC is able to react with thiol proteins to form melanochrome-2. Melanochrome-1 and -2 are isomers differing in the position of conjugation with proteins. Some portions of DAC escape from reaction with proteins and are converted to DHI-melanin (Pathway 3).
